A lipid-related gene of Drosophila melanogaster (LIPID MAPS Proteome Database).

Catalytic Activity: Palmitoyl-CoA + [protein]-L-cysteine = [protein]-S-palmitoyl-L-cysteine + CoA.
Similarity: Belongs to the DHHC palmitoyltransferase family.
Similarity: Contains 1 DHHC-type zinc finger.
Similarity: Contains DHHC-type zinc finger.
GO function: protein-cysteine S-palmitoyltransferase activity (ISS); zinc ion binding (IEA)
GO process: protein palmitoylation (ISS)
GO component: endoplasmic reticulum (IDA); integral component of membrane (IEA)
Domains: Zinc finger, DHHC-type, palmitoyltransferase

The entry described above is CG4956, CG4956 gene product from transcript CG4956-RA (Drosophila melanogaster).